Pathway figure: The EP4-mediated classical pathway and the EP4-mediated anti-inflammatory pathway
Paper: Anti-inflammation therapy by activation of prostaglandin EP4 receptor in cardiovascular and other inflammatory diseases. Eva HC Tang, et al. J Cardiovasc Pharmacol. ;59(2):116-123. PMC3191244, Figure 2
Possible Homo sapiens genes, matched automatically to the figure's text: RELB, ATF1, REL, PRKACA, RELA, MAP2K1, CREB3L4, NFKB2, NFKB1, CREB1, ATF2, PRKAR2A, CREM, PRKAR2B, PRKAR1A, MAP2K2, PTGER4, PRKACG, PRKACB, PRKAR1B, CREB3L3, CREB3L2, CREB3L1, CREB3, CREB5

Caption: Schematic representation of the EP4-mediated classical pathway and the EP4-mediated anti-inflammatory pathway. Classical pathway: Prostaglandin E2 through EP4 transiently increases intracellular cAMP (by activation of adenylyl cyclase). cAMP activates protein kinase A (PKA), which subsequently phosphorylates the downstream cAMP response element-binding protein (CREB), which binds to certain DNA sequences and increases the transcription of downstream genes. Anti-inflammatory pathway: EPRAP binds directly to the cytoplasmic tail of EP4 and associates with p105. The EPRAP-p105 complex suppresses NFκB and MEK activation by inhibiting p105 phosphorylation and its degradation, thereby reducing pro-inflammatory gene expression.
